SERPINB13: innate immunity interactions
Curated in InnateDB. Organism: Homo sapiens.

SERPINB13 interacts with EGR1 (physical association; SERPINB13 dna). chromatin immunoprecipitation assay, prostate cancer cell line, PMID 19032775